Neuroinflammation
COVID-19 Disease Map. Organism: Homo sapiens.

Reactions and influences:
1. RHOA [blood-brain barrier endothelial cell] => RHOA {active} [blood-brain barrier endothelial cell] (requires S1 [extracellular region]; PMID 34687399)
2. S1 [extracellular region] triggers neuronal-glial fusion [extracellular region] (PMID 37285437, 34917266)
3. RHOA {active} [blood-brain barrier endothelial cell] inhibits maintenance of blood-brain barrier [extracellular region] (PMID 34687399)
4. Nsp7 [blood-brain barrier endothelial cell] + RHOA [blood-brain barrier endothelial cell] => Nsp7:RHOA [blood-brain barrier endothelial cell] (PMID 32353859)

Genes: RHOA, PSMD1

Outcomes and processes: maintenance of blood-brain barrier, neuronal-glial fusion